S-adenosyl 3-(methylsulfanyl)propylamine:spermidine 3-aminopropyltransferase [N4-bis(aminopropyl)spermidine synthesizing]
KEGG reaction R11154

Equation
2 S-Adenosylmethioninamine + Spermidine <=> 2 5'-Methylthioadenosine + N4-Bis(aminopropyl)spermidine

Compounds
  5'-Methylthioadenosine (C00170, C11H15N5O3S)
  Spermidine (C00315, C7H19N3)
  S-Adenosylmethioninamine (C01137, C14H23N6O3S)
  N4-Bis(aminopropyl)spermidine (C21010, C13H34N5)

Substrate-product pairs
  5'-Methylthioadenosine / S-Adenosylmethioninamine (RC00021)
  Spermidine / N4-Bis(aminopropyl)spermidine (RC03374)

Enzymes
  N4-bis(aminopropyl)spermidine synthase (EC 2.5.1.128)

Comment
  two-step reaction (see R11159+R11160)

Cross-references
  RHEA: 44135
